Relations of Homo sapiens CDC7 in INOH, through Pathway Commons
Pathway Commons derived these pairs by rule from the database's reactions. Any PMIDs belong to those reactions, and may not test the pair. Where INOH names a whole class, such as kinases, every member is listed, tested or not.

CDC7 changes the state of AKT1 [PMID 13678960, 15996891, 16303314]; AKT2 [PMID 13678960, 15996891, 16303314]; AKT3 [PMID 13678960, 15996891, 16303314].
CDC7 controls phosphorylation of AKT1 [PMID 15996891, 16303314]; AKT2 [PMID 15996891, 16303314]; AKT3 [PMID 15996891, 16303314].